Receptor: SLITRK4
Organism: Homo sapiens
Protein name: SLIT and NTRK-like protein 4

Ligands in cell-cell communication lists:
PTPRD (Receptor-type tyrosine-protein phosphatase delta): listed by Cellinker (via LIANA)
PTPRS (Receptor-type tyrosine-protein phosphatase S): listed by Cellinker (via LIANA); most lists have ligand and receptor the other way round